Regulon: FadR regulon
Organism: Bacillus licheniformis DSM 13
Source: RegPrecise 3
Regulator type: Transcription factor
Regulation mode: repressor
Size: 14 genes in 5 operons
Method: comparative genomics reconstruction; positions are relative to the first gene's start codon
Biological process: Fatty acid degradation
Effector: Palmitoyl-CoA; Oleoyl-CoA
Regulator family: TetR
Regulator locus tag: BLi03002
Regulog: FadR - Bacillales

Regulated operons:
- fadN-fadA-fadE. Site: ATGAATGAGTATTCATTCAA at -39 (score 6.8). Genes: fadN (BLi03466): Enoyl-CoA hydratase (EC 4.2.1.17) / 3-hydroxyacyl-CoA dehydrogenase (EC 1.1.1.35); fadA (BLi03465): 3-ketoacyl-CoA thiolase (EC 2.3.1.16); fadE (BLi03464): Acyl-CoA dehydrogenase (EC 1.3.99.3).
- fadF-mmgA-mmgB-mmgC-acdA. Site: TTGACTGAACACTCATTCAT at -82 (score 6.3). Genes: fadF (BLi03969): Fe-S oxidoreductase; mmgA (BLi03968): Acetyl-CoA acetyltransferase (EC 2.3.1.9); mmgB (BLi03967): 3-hydroxybutyryl-CoA dehydrogenase (EC 1.1.1.157); mmgC (BLi03966): Acyl-CoA dehydrogenase, short-chain specific (EC 1.3.99.2); acdA (BLi03965): Acyl-CoA dehydrogenase (EC 1.3.99.-).
- fadR-fadB-etfB-etfA. Site: ATGAATGAGTATTCATTCAT at -43 (score 6.9). Genes: fadR (BLi03002): Transcriptional regulator of fatty acids degradation, TetR family; fadB (BLi03001): Enoyl-CoA hydratase (EC 4.2.1.17); etfB (BLi03000): Electron transfer flavoprotein, beta subunit; etfA (BLi02999): Electron transfer flavoprotein, alpha subunit.
- lcfB. Site: ATGAATGGTCATTCATTCAT at -39 (score 6.3). Genes: lcfB (BLi01103): Long-chain-fatty-acid--CoA ligase (EC 6.2.1.3).
- ykuF. Site: TTGAATGAATACTCATTCAT at -36 (score 6.8). Genes: ykuF (BLi01620): Oxidoreductase, short chain dehydrogenase/reductase family.
